Inhibition of Na+/I- symporter (NIS) leads to learning and memory impairment (part 2 of 2)
KE7 Synaptogenesis, Decreased | The connectivity and functionality of neural networks depends on where and when synapses are formed (synaptogenesis). Therefore, the decreased synapse formation during the process of synaptogenesis is detrimental and leads to decrease of neural network formation and function. The neuronal electrical activity dependence on synapse formation and is critical for proper neuronal communication. Alterations in synaptic connectivity lead to refinement of neuronal networks during development (Cline and Haas, 2008). It is well established fact that hypothyroidism decreases synaptogenesis resulting in synaptic transmission and plasticity impairments (Vara et al., 2002, Sui and Gilbert, 2003, Gilbert, 2004, Dong et al., 2005, Sui et al., 2005; Gilbert and Paczkowski, 2003, Gilbert and Sui, 2006, Gilbert, 2011, Gilbert et al., 2013). Indeed, pyramidal neurons of hypothyroid animals have fewer synapses and an impoverished dendritic arbor (Rami et al., 1986, Madeira et al., 1992). It has been demonstrated that the decreased expression of genes critical for synaptogenesis (e.g. Srg1, RC3/neurogranin, a Hairless Homolog) in hypothyroidism rats can be reversed by an administration of TH (Thompson, 1996; Potter et al., 2001; Thompson and Potter, 2000). For example Srg1 (Synaptotagmin-related gene 1) mRNA expression is reduced ~3-fold in rat hypothyroid cerebellum. Injection of thyroid hormone causes a very rapid induction of Srg1 (in 2 hrs) (Thompson, 1996; Potter et al., 2001) suggesting that this gene is a direct target of thyroid hormone action. In mutant mice lacking PSD-95, it has been recorded increase of NMDA-dependent LTP, at different frequencies of synaptic stimulation that cause severe impaired spatial learning, without thought affecting the synaptic NMDA receptor currents, subunit expression, localization and synaptic morphology (Migaud et al., 1998). Furthermore, recent genetic screening in human subjects and neurobehavioural studies in transgenic mice have suggested that loss of synaptophysin plays important role in mental retardation and/or learning deficits (Schmitt et al., 2009; Tarpey et al., 2009). | |
KE8 Neuronal Network Function, Decreased | It is well understood and documented that the ability of neurons to communicate with each other is based on neural network formation that relies on functional synapse establishment (Colón-Ramos, 2009). Indeed, decreased neuronal network function in developing brain (dysfunction of synaptic connectivity, transmission and plasticity) contribute to the impairment of learning and memory. A number of studies have linked exposure to TPO inhibitors (e.g., PTU, MMI), as well as iodine deficient diets, to changes in serum TH levels, which result in alterations in both synaptic function within neuronal networks and cognitive behaviors (Akaike et al., 1991; Vara et al., 2002; Gilbert and Sui, 2006; Axelstad et al., 2008; Taylor et al., 2008; Gilbert, 2011; Gilbert et al., 2016). It is well documented that hippocampal regions (i.e., area CA1 and dentate gyrus) exhibit alterations in network function of excitatory and inhibitory synaptic transmission following reductions in serum TH in the pre and early postnatal period (Vara et al., 2002; Sui and Gilbert, 2003; Sui et al., 2005; Gilbert and Sui, 2006; Taylor et al., 2008; Gilbert, 2011; Gilbert et al., 2016). These deficits persist into adulthood, long after recovery to euthyroid status, suggesting that they might be only partially reversible. | |
AO Learning and memory, Impairment | The essentiality of the relationship between decreased TH levels and learning and memory deficit is well-documented based on the existing literature. TH plays a critical role for normal nervous system development and function, including learning and memory processes (e.g. Williams, 2008; Bernal, 2015). This includes particularly development of the hippocampus and cortex, two brain regions that play a major role in spatial, temporal, and contextual memory. Indeed, most developed countries check for childhood hypothyroidism at birth to immediately begin replacement therapy. This has been shown to alleviate most adverse impacts of hypothyroidism in congenitally hypothyroid children (Derksen-Lubsen and Verkerk 1996; Zoeller and Rovet, 2004). Similar results are also produced in animal studies showing that T4 treatment reverses spatial learning deficits induced by maternal hypothyroidism in rats (e.g. Wang et al., 2012). In the context of NIS inhibitors Taylor and co-workers found that levels of urinary perchlorate assessed in a cohort study of 21,846 women, were positively associated with a higher risk for children having lower IQ scores at 3 years of age (Taylor et al., 2014). | |

Known modulating factors:
Modulating Factor (MF) | Influence or Outcome | KER(s) involved
| |

Quantitative considerations:
Some semi-quantitative data are available for the described KERs; however, further experimental work is needed to define thresholds suitable to assess when a given KE-downstream will be triggered by the KE-upstream.

Potential applications:
The US EPA and OECD Developmental Neurotoxicity (DNT) Test Guidelines (OCSPP 870.6300 and OECD 426, respectively) require testing of learning and memory. These DNT guidelines are based entirely on in vivo experiments, which are costly, time consuming, and unsuitable for testing a larger number of chemicals. At the same time the published data strongly suggest that environmental chemicals contribute to the recent observed increase of neurodevelopmental disorders in children such as lowered IQ, learning disabilities, attention deficit hyperactivity disorder (ADHD) and, in particular, autism. This highlights the pressing need for standardised alternative methodologies that can more rapidly and cost-effectively screen large numbers of chemicals for their potential to cause cognitive deficit in children.
This AOP can encourage the development of new in vitro test battery anchored to the KEs identified in the AOP. The majority of KEs in this AOP has strong essentiality to induce the AO (impairment of learning and memory) and established indirect relationship with the AO that would allow not only the development of testing methods that address these specific KEs but also the understanding of the relationship between the measured KEs and the AO.
Therefore, this AOP can potentially provide the basis for development of a mechanistically informed Integrated Approaches and Testing Assessment (IATA) to identify chemicals with potential to cause impairment of learning and memory. It should be noted that it not necessary to quantify all the intermediate KEs defined in an AOP pathway to enable computational modelling to proceed to a quantitative model that would predict cognitive outcomes from in vitro data.
This AOP could inform the development of testing strategies, linking in vitro assays to the key events defined in this AOP and potentially could be used for quantitative structure activity relationships, read-across models, and/or systems biology models to prioritize chemicals for further testing (Waltz et al., 2010).
Finally, this AOP could provide the opportunity to group chemicals based not only on their physical- chemical properties but also their biological activity (biological grouping) referring to the triggered key events.

References:
Aarse J, Herlitze S, Manahan-Vaughan D. (2016).The requirement of BDNF for hippocampal synaptic plasticity is experience-dependent. Hippocampus. 26:739-51.
Aguado F, Carmona MA, Pozas E, Aguiló A, Martínez-Guijarro FJ, Alcantara S, Borrell V, Yuste R, Ibañez CF, SorianoE. (2003). BDNF regulates spontaneous correlated activity at early developmental stages by increasing synaptogenesis and expression of the K+/Cl–co-transporter KCC2. Development 130:1267-1280.
Akaike M, Kato, N., Ohno, H., Kobayashi, T. (1991). Hyperactivity and spatial maze learning impairment of adult rats with temporary neonatal hypothyroidism. Neurotoxicol Teratol 13:317-322.
Akerman CJ, Cline HT. (2006). Depolarizing GABAergic conductances regulate the balance of excitation to inhibition in the developing retinotectal circuit in vivo. J Neurosci 26: 5117–5130.
Alonso M, Vianna MR, Depino AM, Mello e Souza T, Pereira P, Szapiro G, Viola H, Pitossi F, Izquierdo I, Medina JH (2002). BDNF-triggered events in the rat hippocampus are required for both short- and long-term memory formation. Hippocampus. 12(4):551-60.
Anık A, Kersseboom S, Demir K, Catlı G, Yiş U, Böber E, van Mullem A, van Herebeek RE, Hız S, Abacı A, Visser TJ. (2014). Psychomotor retardation caused by a defective thyroid hormone transporter: report of two families with different MCT8 mutations. Horm Res Paediatr. 82(4):261-71.
Andero R, Choi DC, Ressler KJ. (2014). BDNF-TrkB receptor regulation of distributed adult neural plasticity, memory formation, and psychiatric disorders. Prog Mol Biol Transl Sci.122:169-92.
Antonica F, Kasprzyk DF, Opitz R, Iacovino M, Liao XH, Dumitrescu AM, Refetoff S, Peremans K, Manto M, Kyba M, Costagliola S. (2012). Generation of functional thyroid from embryonic stem cells. Nature. 491(7422):66-71.
Argus Research Laboratories. (2001). Hormone, thyroid and neurohistological effects of oral (drinking water) exposure to ammonium perchlorate in pregnant and lactating rats and in fetuses and nursing pups exposed to ammonium perchlorate during gestation or via material milk. Argus Research Laboratories, Inc. (as cited in U.S. EPA, 2002). Horsham,PA.
Arriagada AA, Albornoz E, Opazo MC, Becerra A, Vidal G, Fardella C, Michea L, Carrasco N, Simon F, Elorza AA, Bueno SM, Kalergis AM, Riedel CA. (2015). Excess iodide induces an acute inhibition of the sodium/iodide symporter in thyroid male rat cells by increasing reactive oxygen species. Endocrinology. Apr;156(4):1540-51.
Auso E, Lavado-Autric R, Cuevas E, Del Rey FE, Morreale De Escobar G, Berbel P. (2004). A moderate and transient deficiency of maternal thyroid function at the beginning of fetal neocorticogenesis alters neuronal migration. Endocrinology 145:4037-4047.
Axelstad M, Hansen PR, Boberg J, Bonnichsen M, Nellemann C, Lund SP, Hougaard KS, U H. (2008). Developmental neurotoxicity of Propylthiouracil (PTU) in rats: relationship between transient hypothyroxinemia during development and long-lasting behavioural and functional changes. Toxicol Appl Pharmacol 232:1-13.
Bear MF. (1996). A synaptic basis for memory storage in the cerebral cortex. Proc Natl Acad Sci USA 93: 13453-13459.
Berbel P, Marco P, Cerezo JR, DeFelipe J. (1996). Distribution of parvalbumin immunoreactivity in the neocortex of hypothyroid adult rats. Neurosci Lett. 204(1-2):65-68.
Bekinschtein P, Cammarota M, Katche C, Slipczuk L, Rossato JI, Goldin A, Izquierdo I, Medina JH (2008). BDNF is essential to promote persistence of long-term memory storage. Proc Natl Acad Sci U S A. Feb 19;105(7):2711-6.
Berbel P, Navarro D, Auso E, Varea E, Rodriguez AE, Ballesta JJ, Salinas M, Flores E, Faura CC, de Escobar GM. (2010). Role of late maternal thyroid hormones in cerebral cortex development: an experimental model for human prematurity. Cereb Cortex 20:1462-1475
Bernal Juan. Thyroid Hormones in Brain Development and Function. (2015). Endocrynology, Endotext (www.endotext.org)
Berghuis P, Dobszay MB, Sousa KM, Schulte G, Mager PP, Hartig W, Gorcs TJ, Zilberter Y, Ernfors P, Harkany T. (2004). Brain derived neurotrophic factor controls functional differentiation and microcircuit formation of selectively isolated fast-spiking GABAergic interneurons. Eur J Neurosci 20:1290–1306.
Bizhanova A, Kopp P. (2009). The sodium-iodide symporter NIS and pendrin in iodide homeostasis of the thyroid. Endocrinol 150:1084-1090.
Blanco J, Mulero M, Heredia L, Pujol A, Domingo JL, Sanchez Dc. (2013). Perinatal exposure to BDE-99 causes learning disorders and decreases serum thyroid hormone levels and BDNF gene expression in hippocampus in rat offspring. Toxicol 308:122-128.
Blount BC, Pirkle JL, Osterloh JD, Valentin-Blasini L, Caldwell KL. (2006). Urinary perchlorate and thyroid hormone levels in adolescent and adult men and women living in the United States. Environ. Health Perspect. 114: 1865–1871.
Broedel O, Eravci M, Fuxius S, Smolarz T, Jeitner A, Grau H, Stoltenburg-Didinger G, Plueckhan H, Meinhold H, Baumgartner A. (2003). Effects of hyper- and hypothyroidism on thyroid hormone concentrations in regions of the rat brain. Am J Physiol Endocrinol Metab. 285: E470–E480.
Cao Y, Blount BC, Valentin-Blasini L, Bernbaum JC, Phillips TM, Rogan WJ. (2010). Goitrogenic anions, thyroid-stimulating hormone, and thyroid hormone in infants. Environ Health Perspect. 118:1332-1337.
Calil-Silveira J, Serrano-Nascimento C, Laconca RC, Schmiedecke L, Salgueiro RB, Kondo AK, Nunes MT. (2016). Underlying Mechanisms of Pituitary-Thyroid Axis Function Disruption by Chronic Iodine Excess in Rats. Thyroid. Oct;26(10):1488-1498.
Cancedda L, Fiumelli H, Chen K, Poo MM. (2007). Excitatory GABA action is essential for morphological maturation of cortical neurons in vivo. J Neurosci 27: 5224–5235.
Chakraborty G, Magagna-Poveda A, Parratt C, Umans JG, MacLusky NJ, Scharfman HE. (2012). Reduced hippocampal brain-derived neurotrophic factor (BDNF) in neonatal rats after prenatal exposure to propylthiouracil (PTU). Endocrinology 153:1311–1316.
Calvo R, Obregón MJ, Ruiz de Oña C, Escobar del Rey F, Morreale de Escobar G. (1990). Congenital hypothyroidism, as studied in rats. Crucial role of maternal thyroxine but not of 3,5,3'-triiodothyronine in the protection of the fetal brain. J Clin Invest., 86(3):889-99.
Caldwell DJ, King JH, Kinkead ER, Wolfe RE, Narayanan L, Mattie DR. (1995). Results of a fourteen day oral-dosing toxicity study of ammonium perchlorate. Dayton, Ohio: Wright-Patterson Air Force Base, Tri-Service Toxicology Consortium, Armstrong Laboratory.
Chen YW, Surgent O, Rana BS, Lee F, Aoki C. (2016). Variant BDNF-Val66Met Polymorphism is Associated with Layer-Specific Alterations in GABAergic Innervation of Pyramidal Neurons, Elevated Anxiety and Reduced Vulnerability of Adolescent Male Mice to Activity-Based Anorexia. Cereb Cortex. Aug 30.
Chudotvorova I, Ivanov A, Rama S, Hubner CA, Pellegrino C, Ben-Ari Y, Medina I (2005). Early expression of KCC2 in rat hippocampal cultures augments expression of functional GABA synapses. J Physiol 566: 671–679.
Cianchetta S, di Bernardo J, Romeo G, Rhoden KJ (2010). Perchlorate transport and inhibition of the sodium iodide symporter measured with the yellow fluorescent protein variant YFP-H148Q/I152L. Toxicol Appl Pharmacol. 243:372-380.
Camboni D., T. Roskoden, H. Schwegler. (2003). Effect of early thyroxine treatment on brain-derived neurotrophic factor mRNA expression and protein amount in the rat medial septum/diagonal band of Broca. Neurosci Lett, 350:141–144.
Colon-Ramos DA. (2009) Synapse formation in developing neural circuits. Current topics in developmental biology 87: 53-79.
Cline H, Haas K. (2008) The regulation of dendritic arbor development and plasticity by glutamatergic synaptic input: a review of the synaptotrophic hypothesis. J Physiol 586: 1509-1517.
De Groef B, Decallonne BR, Van der Geyten S, Darras VM, Bouillon R. (2006). Perchlorate versus other environmental sodium/iodide symporter inhibitors: potential thyroid-related health effects. Europ J Endocr. 155:17-25.
De La Vieja A, Dohan O, Levy O, Carrasco N. (2000). Molecular analysis of the sodium/iodide symporter: impact on thyroid and extrathyroid pathophysiology. Physiol. Rev. 80: 1083–105.
Delange F. (2000). The role of iodine in brain development. Proc Nutr Soc 59(1):75-79.
Derksen-Lubsen, G. and P. H. Verkerk (1996). "Neuropsychologic development in early treated congenital hypothyroidism: analysis of literature data." Pediatr Res 39(3): 561-6.
Di Liegro I, Savettieri G, Coppolino M, Scaturro M, Monte M, Nastasi T, Salemi G, Castiglia D, Cesterlli A (1995). Expression of synapsin I gene in primary cultures of differentiating rat cortical neurons. Neurochem. Res., 20, pp. 239–243
Dohan, O. A. De la Vieja, V. Paroder, C. Riedel, M. Artani, M. Reed, C.S. Ginter, N.Carrasco, The sodium/iodide symporter (NIS): characterization, regulation, and medical significance, Endocr. Rev. 24 (2003) 48–77.
Dong X, Dong J, Zhao Y, Guo J, Wang Z, Liu M, Zhang Y, Na X. (2017). Effects of Long-Term In Vivo Exposure to Di-2-Ethylhexylphthalate on Thyroid Hormones and the TSH/TSHR Signaling Pathways in Wistar Rats. Int J Environ Res Public Health. Jan 4;14(1). pii: E44.
Dong J, Yin H, Liu W, Wang P, Jiang Y, Chen J. (2005). Congenital iodine deficiency and hypothyroidism impair LTP and decrease C-fos and C-jun expression in rat hippocampus. Neurotoxicology 26:417-426.
Dunn JT. (2002). Guarding our nation's thyroid health. J Clin Endocrinol Metab, 87(2):486-488.
Dunn JT. (1998). What's happening to our iodine? J Clin Endocrinol Metab 1998; 83(10):3398-3400.
Ehrlich I, Klein M, Rumpel S, Malinow R. (2007). PSD-95 is required for activity-driven synapse stabilization. Proc Natl Acad Sci U S A. 104: 4176-4181.
Escobar-Morreale HF, Obregón MJ, Hernandez A, Escobar del Rey F, Morreale de Escobar G. (1997). Regulation of iodothyronine deiodinase activity as studied in thyroidectomized rats infused with thyroxine or triiodothyronine. Endocrinology., 138(6):2559-68.
Escobar-Morreale HF, Obregón MJ, Escobar del Rey F, Morreale de Escobar G.Replacement therapy for hypothyroidism with thyroxine alone does not ensure euthyroidism in all tissues, as studied in thyroidectomized rats. J Clin Invest. 1995 Dec;96(6):2828-38.
Farsetti A, Desvergne B, Hallenbeck P, Robbins J, Nikodem VM (1992) Characterization of myelin basic protein thyroid hormone response element and its function in the context of native and heterologous promoter. J Biol Chem267:15784–15788.
Ferrandino G, Kaspari RR, Reyna-Neyra A, Boutagy NE, Sinusas AJ, Carrasco N (2017). An extremely high dietary iodide supply forestalls severe hypothyroidism in Na+/I- symporter (NIS) knockout mice. Sci Rep. 2017 Jul 13;7(1):53.
Fujiwara H, Tatsumi K, Tanaka S, Kimura M, Nose O, Amino N (2000). A novel hV59E missense mutation in the sodium iodide symporter gene in a family with iodide transport defect. Thyroid 10:471–474.
Ge S, Goh EL, Sailor KA, Kitabatake Y, Ming GL, Song H. (2006). GABA regulates synaptic integration of newly generated neurons in the adult brain. Nature 43: 589–593.
Gilbert ME. (2004). Alterations in synaptic transmission and plasticity in area CA1 of adult hippocampus following developmental hypothyroidism. Brain Res Dev Brain Res 148:11-18.
Gilbert ME. (2011). Impact of low-level thyroid hormone disruption induced by propylthiouracil on brain development and function. Toxicol Sci 124:432–445.
Gilbert ME, Rovet J, Chen Z, Koibuchi N. (2012). Developmental thyroid hormone disruption: prevalence, environmental contaminants and neurodevelopmental consequences. Neurotoxicology. 33(4):842-52.
Gilbert ME, Hedge JM, Valentin-Blasini L, Blount BC, Kannan K, Tietge J, Zoeller RT, Crofton KM, Jarrett JM, Fisher JW. (2013). An animal model of marginal iodine deficiency during development: the thyroid axis and neurodevelopmental outcome. Toxicol Sci 132:177-195.
Gilbert ME, Lasley SM. (2013). Developmental thyroid hormone insufficiency and brain development: a role for brain-derived neurotrophic factor (BDNF)? Neurosci 239: 253-270.
Gilbert ME, Paczkowski C. (2003). Propylthiouracil (PTU)-induced hypothyroidism in the developing rat impairs synaptic transmission and plasticity in the dentate gyrus of the adult hippocampus. Brain Res Dev Brain Res 145:19-29.
Gilbert ME, Sanchez-Huerta K, Wood C. (2016). Mild Thyroid Hormone Insufficiency During Development Compromises Activity-Dependent Neuroplasticity in the Hippocampus of Adult Male Rats. Endocrinology 157:774-787.
Gilbert ME, Sui L. (2006). Dose-dependent reductions in spatial learning and synaptic function in the dentate gyrus of adult rats following developmental thyroid hormone insufficiency. Brain Res 1069:10–22.
Gilbert ME, Sui L. (2008). Developmental exposure to perchlorate alters synaptic transmission in hippocampus of the adult rat. Environ Health Perspect 116:752–760.
Gilbert ME, Sui L, Walker MJ, Anderson W, Thomas S, Smoller SN, Schon JP, Phani S, Goodman JH. (2007). Thyroid hormone insufficiency during brain development reduces parvalbumin immunoreactivity and inhibitory function in the hippocampus. Endocrinology 148:92–102.
Goodman JH, Gilbert ME. (2007). Modest thyroid hormone insufficiency during development induces a cellular malformation in the corpus callosum: a model of cortical dysplasia. Endocrinology. 2007 Jun;148(6):2593-7.
Gould E, Butcher LL (1989) Developing cholinergic basal forebrain neurons are sensitive to thyroid hormone. J Neurosci 9:3347–3358.
Greer MA, Goodman G, Pleus RC, Greer SE. (2002). Health effects assessment for environmental perchlorate contamination: the dose response for inhibition of thyroidal radioiodine uptake in humans. Environm Health Persp. 110: 927-937.
Haigis A-C., Vergauwen L., LaLone C.A., Villeneuve D.L., O'Brien J.M., Knapen D. (2023). Cross-species applicability of an adverse outcome pathway network for thyroid hormone system disruption. Toxicol Sci. 195, 1-27.
Hosoda R, Nakayama K, Kato-Negishi M, Kawahara M, Muramoto K, Kuroda Y. (2003). Thyroid hormone enhances the formation of synapses between cultured neurons of rat cerebral cortex. Cell Mol Neurobiol 23:895-906.
Hussan, M. T., Sakai, A., and Matsui, H. (2022). Glutamatergic pathways in the brains of turtles: A comparative perspective among reptiles, birds, and mammals. Front. Neuroana. 16, 937504.
Jin X, Hu H, Mathers PH, Agmon A. (2003). Brain-derived neurotrophic factor mediates activity-dependent dendritic growth in nonpyramidal neocortical interneurons in developing organotypic cultures. J Neurosci 23:5662–5673.
Jones PA, Pendlington RU, Earl LK, Sharma RK, Barrat MD. (1996). In vitro investigations of the direct effects of complex anions on thyroidal iodide uptake: identification of novel inhibitors. Toxicol. In Vitro. 10: 149-160.
Kawada J, Mino H, Nishida M, Yoshimura Y. (1988) An appropriate model for congenital hypothyroidism in the rat induced by neonatal treatment with propylthiouracil and surgical thyroidectomy: studies on learning ability and biochemical parameters. Neuroendocrinology. 47:424-30.
Kersseboom S, Kremers GJ, Friesema EC, Visser WE, Klootwijk W, Peeters RP, Visser TJ. (2013). Mutations in MCT8 in patients with Allan-Herndon-Dudley-syndrome affecting its cellular distribution. Mol Endocrinol. May;27(5):801-13.
Kohara K, Kitamura A, Adachi N, Nishida M, Itami C, Nakamura S, et al. (2003). Inhibitory but not excitatory cortical neurons require presynaptic brain-derived neurotrophic factor for dendritic development, as revealed by chimera cell culture. J Neurosci 23: 6123–6131.
Koibuchi N, Yamaoka S, Chin WW. (2001). Effect of altered thyroid status on neurotrophin gene expression during postnatal development of the mouse cerebellum. Thyroid 11:205–210.
Koibuchi N, Fukuda H, Chin WW. (1999). Promoter-specific regulation of the brain-derived neurotrophic factor gene by thyroid hormone in the developing rat cerebellum. Endocrinol 140: 3955–3961.
Koibuchi N, Chin WW. (2000). Thyroid hormone action and brain development. Trends Endocrinol Metab 11:123-128.
Kosugi S, Inoue S, Matsuda A, Jhiang SM (1998). Novel, missense and loss-of-function mutations in the sodium/iodide symporter gene causing iodide transport defect in three Japanese patients. J Clin Endocrinol Metab. Sep;83(9):3373-6.
La Gamma EF, van Wassenaer AG, Golombek SG, Morreale de Escobar G, Kok JH, Quero J, Ares S, Paneth N, Fisher D. (2006). Neonatal Thyroxine Supplementation for Transient Hypothyroxinemia of Prematurity : Beneficial or Detrimental? Treat Endocrinol., 5:335-346.
Lalone, C. A., Villeneuve, D. L., Doering, J. A., Blackwell, B. R., Transue, T. R., Simmons, C. W., Swintek, J., Degitz, S. J., Williams, A. J., and Ankley, G. T. (2018). Evidence for cross species extrapolation of mammalian-based high-throughput screening assay results. Environ. Sci. Technol. 52, 13960–13971.
Lavado-Autric R, Auso E, Garcia-Velasco JV, Arufe Mdel C, Escobar del Rey F, Berbel P, Morreale de Escobar G. (2003). Early maternal hypothyroxinemia alters histogenesis and cerebral cortex cytoarchitecture of the progeny. J Clin Invest 111:1073-1082.
Lecat-Guillet N, Merer G, Lopez R, Pourcher T, Rousseau B, Ambroise Y. (2007). A 96-well automated radioiodide uptake assay for sodium/iodide symporter inhibitors. Assay Drug Dev Technol 5:535-540.
Lecat-Guillet N, Merer G, Lopez R, Pourcher T, Rousseau B, Ambroise Y. (2008). Small-molecule inhibitors of sodium iodide symporter function. Chembiochem 9:889–895.
Lee H, Chen CX, Liu YJ, Aizenman E, Kandler K. (2005). KCC2 expression in immature rat cortical neurons is sufficient to switch the polarity of GABA responses. Eur J Neurosci. 21: 2593-2599.
Legrand J (1979) Morphogenetic actions of thyroid hormones. Trends Neurosci 2:234-236.
Liu C, Wang C, Yan M, Quan C, Zhou J, Yang K. (2012). PCB153 disrupts thyroid hormone homeostasis by affecting its biosynthesis, biotransformation, feedback regulation, and metabolism. Horm Metab Res. Sep;44(9):662-9.
López-Espíndola D, Morales-Bastos C, Grijota-Martínez C, Liao XH, Lev D, Sugo E, Verge CF, Refetoff S, Bernal J, Guadaño-Ferraz A. (2014). Mutations of the thyroid hormone transporter MCT8 cause prenatal brain damage and persistent hypomyelination. J Clin Endocrinol Metab. Dec;99(12):E2799-804.
Lüesse H.G., T. Roskoden, R. Linke, U. Otten, K. Heese, H. Schwegler. (1998). Modulation of mRNA expression of the neurotrophins of the nerve growth factor family and their receptors in the septum and hippocampus of rats after transient postnatal thyroxine treatment: I. Expression of nerve growth factor, brain-derived neurotrophic factor, neurotrophin-3, and neurotrophin-4 mRNA. Exp Brain Res, 119:1–8.
Madeira MD, Sousa N, Lima-Andrade MT, Calheiros F, Cadete-Leite A, Paula-Barbosa MM. (1992). Selective vulnerability of the hippocampal pyramidal neurons to hypothyroidism in male and female rats. J Comp Neurol 322:501-518.
Marty S, Wehrle R, Sotelo C. (2000). Neuronal activity and brain-derived neurotrophic factor regulate the density of inhibitory synapses in organotypic slice cultures of postnatal hippocampus. J Neurosci 20: 8087–8095.
Mayerl S, Müller J, Bauer R, Richert S, Kassmann CM, Darras VM, Buder K, Boelen A, Visser TJ, Heuer H. (2014). Transporters MCT8 and OATP1C1 maintain murine brain thyroid hormone homeostasis. J Clin Invest. May;124(5):1987-99.
McAninch EA, Bianco AC. (2014). Thyroid hormone signaling in energy homeostasis and energy metabolism. Ann N Y Acad Sci. Apr;1311:77-87.
Migaud M, Charlesworth P, Dempster M, Webster LC, Watabe AM, Makhinson M, He Y, Ramsay MF, Morris RG, Morrison JH, O'Dell TJ, Grant SG. (1998) Enhanced long-term potentiation and impaired learning in mice with mutant postsynaptic density-95 protein. Nature 396: 433-439.
Mirabella G, Feig D, Astzalos E, Perlman K, Rovet JF. (2000). The effect of abnormal intrauterine thyroid hormone economies on infant cognitive abilities. J Pediatr Endocrinol Metab. 13(2):191-4.
Morreale de Escobar G, Ruiz-Marcos A, Escobar del Rey F (1983) Thyroid hormone and the developing brain. In: Congenital hypothyroidism (Dussault JH,Walker P, eds), pp. 85–126. New York: Marcel Dekker.
Morte B, Ceballos A, Diez D, Grijota-Martinez C, Dumitrescu AM, Di Cosmo C, et al. (2010). Thyroid hormone-regulated mouse cerebral cortex genes are differentially dependent on the source of the hormone: a study in monocarboxylate transporter-8- and deiodinase-2-deficient mice. Endocrinology, 151:2381–7. doi:10.1210/en.2009-0944.
Morte Beatriz and Juan Bernal Juan. (2014). Thyroid hormone action: astrocyte–neuron communication. Front. Endocrinol., https://doi.org/10.3389/fendo.2014.00082
Muñoz A, Rodriguez-Pena A, Perez-Castillo A, Ferreiro B, Sutcliffe JG, Bernal J (1991) Effects of neonatal hypothyroidism on rat brain gene expression. Mol Endocrinol., 5:273-280.
Müller J, Mayerl S, Visser TJ, Darras VM, Boelen A, Frappart L, Mariotta L, Verrey F, Heuer H. (2014). Tissue-specific alterations in thyroid hormone homeostasis in combined Mct10 and Mct8 deficiency. Endocrinology. Jan;155(1):315-25.
National Research Council (NRC). (2005). Health Implications of perchlorate ingestion. Washington, DC: National Academy Press.
Naumann, R. K., Ondracek, J. M., Reiter, S., Shein-Idelson, M., Tosches, M. A., Yamawaki, T. M., and Laurent, G. (2015). The reptilian brain. Curr. Biol. 25, R317–R321.
Neveu I, Arenas E. (1996.) Neurotrophins promote the survival and development of neurons in the cerebellum of hypothyroid rats in vivo. J Cell Biol 133:631–646.
Nicholson JL, Altman J (1972) The effects of early hypo and hyperthyroidism on the development of the rat cerebellar cortex (I and II). Brain Res 44:13–36.
Opazo MC, Gianini A, Pancetti F, Azkcona G, Alarcón L, Lizana R, Noches V, Gonzalez PA, Marassi MP, Mora S, Rosenthal D, Eugenin E, Naranjo D, Bueno SM, Kalergis AM, Riedel CA (2008), Maternal hypothyroxinemia impairs spatial learning and synaptic nature and function in the offspring. Endocrinology 149:5097-5106.
Rami A, Patel AJ, Rabie A (198) Thyroid hormone and development of the rat hippocampus: morphological alteractions in granule and pyramidal cells. Neuroscience 19:1217-1226.
Riesco-Eizaguirre, G. P. Santisteban. 2006. A perspective view of sodium iodide symporter research and its clinical implications, Eur. J. Endocrinol. 155:495–512.
Rivera, S., and Lock, B. (2008). The reptilian thyroid and parathyroid glands. Vet. Clin. North Am. Exot. Anim. Pract. 11, 163–175, viii.
Palizvan MR, Sohya K, Kohara K, Maruyama A, Yasuda H, Kimura F, et al. (2004). Brain-derived neurotrophic factor increases inhibitory synapses, revealed in solitary neurons cultured from rat visual cortex. Neurosci 126: 955–966.
Pathak A, Sinha RA, Mohan V, Mitra K, Godbole MM. (2011). Maternal thyroid hormone before the onset of fetal thyroid function regulates reelin and downstream signaling cascade affecting neocortical neuronal migration. Cerebral cortex. Jan;21:11-21.
Patz S, Grabert J, Gorba T, Wirth MJ, Wahle P. (2004). Parvalbumin expression in visual cortical interneurons depends on neuronal activity and TrkB ligands during an early period of postnatal development. Cereb Cortex 14:342–51.
Payne JA, Stevenson TJ, Donaldson LF. (1996). Molecular characterization of a putative K-Cl cotransporter in rat brain. A neuronal-specific isoform. J Biol Chem. Jul 5; 271(27):16245-52.
Pearce EN, Alexiou M, Koukkou E, Braverman LE, He X, Ilias I, Alevizaki M, Markou KB. (2012). Perchlorate and thiocyanate exposure and thyroid function in first-trimester pregnant women from Greece. Clin Endocrinol (Oxf). Sep;77(3):471-4.
Pohlenz J, Refetoff S. (1999). Mutations in the sodium/iodide symporter (NIS) gene as a cause for iodide transport defects and congenital hypothyroidism. Biochimie. 81(5):469-76.
Pombo PMG, Barettino D, Ibarrola N, Vega S, Rodríguez-Peña A (1999) Stimulation of the myelin basic protein gene expression by 9-cisretinoic acid and thyroid hormone: activation in the context of its native promoter. Mol Brain Res 64:92–100.
Porterfield SP, Hendrich CE. (1993). The role of thyroid hormones in prenatal and neonatal neurological development--current perspectives. Endocr Rev. 14(1):94-106.
Potter GB, Facchinetti F, Beaudoin GM 3rd, Thompson CC. (2001). Neuronal expression of synaptotagmin-related gene 1 is regulated by thyroid hormone during cerebellar development. J Neurosci., 21(12):4373-80.
Rami A, Patel AJ, Rabie A. (1986). Thyroid hormone and development of the rat hippocampus: morphological alterations in granule and pyramidal cells. Neuroscience 19:1217-1226.
Reid RE, Kim EM, Page D, O'Mara SM, O'Hare E. Thyroxine replacement in an animal model of congenital hypothyroidism.Physiol Behav. 2007 Jun 8;91(2-3):299-303. Epub 2007 Mar 15.
Rico B, Xu B, Reichardt LF. (2002). TrkB receptor signaling is required for establishment of GABAergic synapses in the cerebellum. Nat Neurosci 5:225–233.
Rodier PM. (1995). Developing brain as a target of toxicity. Environ Health Perspect. 103 Suppl 6:73-76.
Rousset Bernard, Corinne Dupuy, Françoise Miot, Ph.D., and Jacques Dumont, M.D. (2015). Chapter 2: Thyroid Hormone Synthesis And Secretion, in Endocrinology , Endotext Editors: Leslie J De Groot, Editor-in-chief, George Chrousos, Kathleen Dungan, Kenneth R Feingold, Ashley Grossman, Jerome M Hershman, Christian Koch, Márta Korbonits, Robert McLachlan, Maria New, Jonathan Purnell, Robert Rebar, Frederick Singer, and Aaron Vinik (www.endotext.org).
Sato K, Akaishi T, Matsuki N, Ohno Y, Nakazawa K. (2007). beta-Estradiol induces synaptogenesis in the hippocampus by enhancing brain-derived neurotrophic factor release from dentate gyrus granule cells. Brain Res. May 30;1150:108-20.
Sawano E, Takahashi M, Negishi T, Tashiro T. (2013). Thyroid hormone-dependent development of the GABAergic pre- and post-synaptic components in the rat hippocampus. Int J Dev Neurosci. Dec;31(8):751-61.
Schildt S, Endres T, Lessmann V, Edelmann E. (2013). Acute and chronic interference with BDNF/TrkB-signaling impair LTP selectively at mossy fiber synapses in the CA3 region of mouse hippocampus. Neuropharmacology. Aug;71:247-54.
Schjetnan AG, Escobar ML. (2012). In vivo BDNF modulation of hippocampal mossy fiber plasticity induced by high frequency stimulation. Hippocampus. Jan;22(1):1-8.
Schwartz HL (1983) Effect of thyroid hormone on growth and development. In: Molecular basis of thyroid hormone action (Oppenheimer, JH, Samuels, HH), pp. 413–444. New York: Academic Press.
Seil FJ, Drake-Baumann R. (2000). TrkB receptor ligands promote activity-dependent inhibitory synaptogenesis. J Neurosci 20: 5367–73.
Schmitt U, Tanimoto N, Seeliger M, Schaeffel F, Leube RE. (2009) Detection of behavioral alterations and learning deficits in mice lacking synaptophysin. Neuroscience 162: 234-243.
Shiraki A, Akane H, Ohishi T, Wang L, Morita R, Suzuki K, Mitsumori K, Shibutani M. (2012). Similar distribution changes of GABAergic interneuron subpopulations in contrast to the different impact on neurogenesis between developmental and adult-stage hypothyroidism in the hippocampal dentate gyrus in rats. Arch Toxicol. Oct;86(10):1559-69.
Siglin JC, Mattie DR, Dodd DE, Hildebrandt PK, Baker WH. (2000). A 90-day drinking water toxicity study in rats of the environmental contaminant ammonium perchlorate. Toxicol. Sci. 57(1):61-74.
Sinha RA, Pathak A, Kumar A, Tiwari M, Shrivastava A, Godbole MM. (2009). Enhanced neuronal loss under perinatal hypothyroidism involves impaired neurotrophic signaling and increased proteolysis of p75(NTR). Mol Cell Neurosci 40:354–364.
Spitzweg C, Morris JC. (2010). Genetics and phenomics of hypothyroidism and goiter due to NIS mutations. Mol Cell Endocrinol. 322: 56-63.
Steinmaus C, Miller MD, Howd R. (2007). Impact of smoking and thiocyanate on perchlorate and thyroid hormone associations in the 2001-2002 national health and nutrition examination survey. Environ Health Perspect.115:1333-8.
Steinmaus C, Miller MD, Cushing L, Blount BC, Smith AH. (2013). Combined effects of perchlorate, thiocyanate, and iodine on thyroid function in the National Health and Nutrition Examination Survey 2007-08. Environ Res. 123:17-24.
Steinmaus CM. (2016a). Perchlorate in Water Supplies: Sources, Exposures, and Health Effects. Curr Environ Health Rep. Jun;3(2):136-43.
Steinmaus C, Pearl M, Kharrazi M, Blount BC, Miller MD, Pearce EN, Valentin-Blasini L, DeLorenze G, Hoofnagle AN, Liaw J. (2016b). Thyroid Hormones and Moderate Exposure to Perchlorate during Pregnancy in Women in Southern California. Environ Health Perspect. Jun;124(6):861-7.
Stohn JP, Martinez ME, Matoin K, Morte B, Bernal J, Galton VA, St Germain D, Hernandez A. (2016). MCT8 Deficiency in Male Mice Mitigates the Phenotypic Abnormalities Associated With the Absence of a Functional Type 3 Deiodinase. Endocrinology. Aug;157(8):3266-77.
Suh M, Abraham L, Hixon JG, Proctor DM. (2013). The effects of perchlorate, nitrate and thiocyanate on free thyroxine for potentially sensitive subpopulations of the 2001-2002 and 2007-2008 National Health and Nutrition Examination Surveys. J Expo Sci Environ Epidemiol. (Epub ahead of print)
Sui L, Gilbert ME. (2003). Pre- and postnatal propylthiouracil-induced hypothyroidism impairs synaptic transmission and plasticity in area CA1 of the neonatal rat hippocampus. Endocrinology 144:4195–4203.
Sui L, Anderson WL, Gilbert ME. (2005). Impairment in short-term but enhanced long-term synaptic potentiation and ERK activation in adult hippocampal area CA1 following developmental thyroid hormone insufficiency. Toxicol Sci 85:647-656.
Tang JM, Li W, Xie YC, Guo HW, Cheng P, Chen HH, Zheng XQ, Jiang L, Cui D, Liu Y, Ding GX, Duan Y. (2013). Morphological and functional deterioration of the rat thyroid following chronic exposure to low-dose PCB118. Exp Toxicol Pathol. Nov;65(7-8):989-94.
Taylor PN, Okosieme OE, Murphy R, Hales C, Chiusano E, Maina A, Joomun M, Bestwick JP, Smyth P, Paradice R, Channon S, Braverman LE, Dayan CM, Lazarus JH, Pearce EN. (2014). Maternal perchlorate levels in women with borderline thyroid function during pregnancy and the cognitive development of their offspring: data from the Controlled Antenatal Thyroid Study.J Clin Endocrinol Metab. Nov; 99(11):4291-8.
Tarpey PS, Smith R, Pleasance E, Whibley A, Edkins S, Hardy C, O’Meara S, Latimer C, Dicks E, Menzies A, et al. (2009) A systematic, large-scale resequencing screen of X-chromosome coding exons in mental retardation. Nat Genet. 41: 535-543.
Taylor MA, Swant J, Wagner JJ, Fisher JW, Ferguson DC. (2008). Lower thyroid compensatory reserve of rat pups after maternal hypothyroidism: correlation of thyroid, hepatic, and cerebrocortical biomarkers with hippocampal neurophysiology. Endocrinology 149:3521-3530.
Thompson CC. (1996). Thyroid hormone-responsive genes in developing cerebellum include a novel synaptotagmin and a hairless homolog. J Neurosci, 16:7832–7840.
Thompson C.C. and Potter G.B. (2000).Thyroid hormone action in neural development Cerebral Cortex, 10(10), 939-945.
Tonacchera M, Pinchera A, Dimida A, Ferrarini E, Agretti P, Vitti P, Santini F, Crump K, Gibbs J. (2004). Relative potencies and additivity of perchlorate, thiocyanate, nitrate, and iodide on the inhibition of radioactive iodide uptake by the human sodium iodide symporter. Thyroid. 14: 1012-1019.
van Wijk N1, Rijntjes E, van de Heijning BJ. (2008). Perinatal and chronic hypothyroidism impair behavioural development in male and female rats. Exp Physiol. Nov;93(11):1199-209.
Vara H, Martinez B, Santos A, Colino A. (2002). Thyroid hormone regulates neurotransmitter release in neonatal rat hippocampus. Neuroscience 110:19-28.
Vicario-Abejon C, Collin C, McKay RD, Segal M. (1998). Neurotrophins induce formation of functional excitatory and inhibitory synapses between cultured hippocampal neurons. J Neurosci 18:7256–71.
Waltz F, Pillette L, Ambroise Y. (2010). A nonradioactive iodide uptake assay for sodium iodide symporter function. Anal Biochem. 396:91-95.
Wang DD, Kriegstein AR. (2008). GABA regulates excitatory synapse formation in the neocortex via NMDA receptor activation. J Neurosci 28: 5547–5558.
Wang S, Teng W, Gao Y, Fan C, Zhang H, Shan Z. (2012). Early levothyroxine treatment on maternal subclinical hypothyroidism improves spatial learning of offspring in rats. J Neuroendocrinol 24:841–848.
Westerholz S, deLima AD, Voigt T. (2010). Regulation of early spontaneous network activity and GABAergic neurons development by thyroid hormone. Neurosci 168:573–589.
Westerholz S, de Lima AD, Voigt T. (2013). Thyroid hormone-dependent development of early cortical networks: temporal specificity and the contribution of trkB and mTOR pathways. Front Cell Neurosci 7:121.
Williams G.R. (2008). Neurodevelopmental and Neurophysiological Actions of Thyroid Hormone. Journal of Neuroendocrinology , 20, 784–794.
Wolff J. (1998). Perchlorate and the thyroid gland. Pharmacol Rev. 50: 89-105.
Woo NH, Lu B. (2006). Regulation of Cortical Interneurons by neurotrophins: from development to cognitive disorders. Neuroscientist. 12: 43-56.
Wu Y, Beland FA1, Fang JL. (2016). Effect of triclosan, triclocarban, 2,2',4,4'-tetrabromodiphenyl ether, and bisphenol A on the iodide uptake, thyroid peroxidase activity, and expression of genes involved in thyroid hormone synthesis. Toxicol In Vitro. Apr;32:310-9.
Yamada MK, Nakanishi K, Ohba S, Nakamura T, Ikegaya Y, Nishiyama N, et al. (2002). Brain-derived neurotrophic factor promotes the maturation of GABAergic mechanisms in cultured hippocampal neurons. J Neurosci 22:7580–5.
Yeo M, Berglund K, Augustine G, Liedtke W. (2009). Novel repression of Kcc2 transcription by REST-RE-1 controls developmental switch in neuronal chloride. J Neurosci 29:14652–14662.
Yeo M, Berglund K, Hanna M, Guo JU, Kittur J, Torres MD, Abramowitz J, Busciglio J, Gao Y, Birnbaumer L, Liedtke WB. (2013). Bisphenol A delays the perinatal chloride shift in cortical neurons by epigenetic effects on the Kcc2 promoter. Proc Natl Acad Sci U S A. 110(11):4315-20.
York RG, Funk KA, Girard MF, Mattie D, Strawson JE. (2003). Oral (drinking water) developmental toxicity study of ammonium perchlorate in Sprague-Dawley rats. Int J Toxicol. 22(6):453-64.
York RG, Barnett J Jr, Brown WR, Garman RH, Mattie DR, Dodd D. (2004). A rat neurodevelopmental evaluation of offspring, including evaluation of adult and neonatal thyroid, from mothers treated with ammonium perchlorate in drinking water. Int J Toxicol. 23(3):191-214.
Zimmermann MB, Connolly K, Bozo M, Bridson J, Rohner F, Grimci L. (2006). Iodine supplementation improves cognition in iodine-deficient schoolchildren in Albania: a randomized, controlled, double-blind study. Am J Clin Nutr. 83:108-114.
Zoeller RT, Rovet J. (2004).Timing of thyroid hormone action in the developing brain: clinical observations and experimental findings. J Neuroendocrinol. 16(10):809-18.